GA4 (cpd23358) in ModelSEED biochemistry

formula C20H26O5, charge 0, mass 346.0; SMILES C=C1C[C@]23C[C@@H]1CC[C@H]2[C@@]12CC[C@H](O)[C@](C)(C(=O)O1)[C@H]2[C@@H]3C(=O)OC; InChIKey XBDTWBSMNXMGIJ-MJYSTZQZSA-N

Synonyms: MeGA4; carboxymethyl gibberellin A4; gibberellin A4 methyl ester; methyl GA4; methyl gibberellin A4

MetaCyc CPD-12332

Formed in:
- S-Adenosyl-L-methionine + Gibberellin A4 <=> S-Adenosyl-homocysteine + GA4 (rxn21727, EC 2.1.1.-, 2.1.1.276)
- O2 + 2-Oxoglutarate + Gibberellin A36 => 2 CO2 + Succinate + GA4 (rxn30906)
- NADPH + O2 + Gibberellin A14 => NADP + CO2 + GA4 (rxn30910)
- O2 + 2-Oxoglutarate + Gibberellin A9 => CO2 + Succinate + GA4 (rxn31002)
Consumed in:
- O2 + 2-Oxoglutarate + GA4 => CO2 + Succinate + Gibberellin A34 (rxn30877)